MNXR144828: Model-specific reaction, pools acyl-CoAs

Reaction: 31.552 decanoyl-CoA (MNXM1092836) + 29.97 dodecanoyl-CoA (MNXM1092909) + 53.571 tetradecanoyl-CoA (MNXM1104283) + 77.912 octadecanoyl-CoA (MNXM1104352) + 188.73 hexadecanoyl-CoA (MNXM1106160) + 476.54 hexadecanoyl-9-ene-CoA (MNXM6289) + 123.68 octadecanoyl-9-ene-CoA (MNXM6364) + 18.042 tetradecanoyl-9-ene-CoA (MNXM6450) = 1000 acyl-acid (MNXM3895) + 1000 CoA (MNXM727276)
Not balanced or not checked.
Compounds:
- decanoyl-CoA (MNXM1092836; chebi:61430), C31H50N7O17P3S, charge -4, SMILES CCCCCCCCCC(=O)SCCNC(=O)CCNC(=O)[C@H](O)C(C)(C)COP(=O)([O-])OP(=O)([O-])OC[C@H]1O[C@@H](N2C=NC3=C2N=CN=C3N)[C@H](O)[C@@H]1OP(=O)([O-])[O-]
- dodecanoyl-CoA (MNXM1092909; chebi:57375), C33H54N7O17P3S, charge -4, SMILES CCCCCCCCCCCC(=O)SCCNC(=O)CCNC(=O)[C@H](O)C(C)(C)COP(=O)([O-])OP(=O)([O-])OC[C@H]1O[C@@H](N2C=NC3=C2N=CN=C3N)[C@H](O)[C@@H]1OP(=O)([O-])[O-]
- tetradecanoyl-CoA (MNXM1104283; chebi:57385), C35H58N7O17P3S, charge -4, SMILES CCCCCCCCCCCCCC(=O)SCCNC(=O)CCNC(=O)[C@H](O)C(C)(C)COP(=O)([O-])OP(=O)([O-])OC[C@H]1O[C@@H](N2C=NC3=C2N=CN=C3N)[C@H](O)[C@@H]1OP(=O)([O-])[O-]
- octadecanoyl-CoA (MNXM1104352; chebi:57394), C39H66N7O17P3S, charge -4, SMILES CCCCCCCCCCCCCCCCCC(=O)SCCNC(=O)CCNC(=O)[C@H](O)C(C)(C)COP(=O)([O-])OP(=O)([O-])OC[C@H]1O[C@@H](N2C=NC3=C2N=CN=C3N)[C@H](O)[C@@H]1OP(=O)([O-])[O-]
- hexadecanoyl-CoA (MNXM1106160; chebi:57379), C37H62N7O17P3S, charge -4, SMILES CCCCCCCCCCCCCCCC(=O)SCCNC(=O)CCNC(=O)[C@H](O)C(C)(C)COP(=O)([O-])OP(=O)([O-])OC[C@H]1O[C@@H](N2C=NC3=C2N=CN=C3N)[C@H](O)[C@@H]1OP(=O)([O-])[O-]
- hexadecanoyl-9-ene-CoA (MNXM6289; seedM:cpd16808)
- octadecanoyl-9-ene-CoA (MNXM6364; seedM:cpd16824)
- tetradecanoyl-9-ene-CoA (MNXM6450; seedM:cpd16830)
- acyl-acid (MNXM3895; seedM:cpd16863)
- CoA (MNXM727276; chebi:57287), C21H32N7O16P3S, charge -4, SMILES CC(C)(COP(=O)([O-])OP(=O)([O-])OC[C@H]1O[C@@H](N2C=NC3=C2N=CN=C3N)[C@H](O)[C@@H]1OP(=O)([O-])[O-])[C@@H](O)C(=O)NCCC(=O)NCCS

The same reaction in each source database:
- ModelSEED rxn13048 (Model-specific reaction, pools acyl-CoAs; Pool_Acyl1): 0.18873 Palmitoyl-CoA + 0.02997 Lauroyl-CoA + 0.053571 Myristoyl-CoA + 0.031552 Decanoyl-CoA + 0.47654 hexadecanoyl-9-ene-CoA + 0.12368 octadecanoyl-9-ene-CoA + 0.077912 octadecanoyl-CoA + 0.018042 tetradecanoyl-9-ene-CoA = CoA + acyl-acid
